Pathway: L-proline biosynthesis
Organism: Bacteroides fragilis (strain ATCC 25285 / DSM 2151 / CCUG 4856 / JCM 11019 / LMG 10263 / NCTC 9343 / Onslow / VPI 2553 / EN-2)

Class: Amino-acid biosynthesis

Sub-pathway: L-glutamate 5-semialdehyde from L-glutamate
Step 2 of 2: Gamma-glutamyl phosphate reductase, gene proA (BF0443), UniProt Q5LI24, EC 1.2.1.41
  L-glutamate 5-semialdehyde + phosphate + NADP(+) = L-glutamyl 5-phosphate + NADPH + H(+) [RHEA:19541]
  Location: Cytoplasm
  Evidence for the pathway: by sequence model
